Possible Homo sapiens genes, matched automatically to the figure's text: EGFR, KRAS, HK2, ALK, GCLC, LDHA, PC, ACLY

Caption: Metabolic remodelling in lung cancer. Metabolic pathways are involved in the synthesis of building blocks for macromolecules and redox homeostasis, needed for cell proliferation are presented. The import of glucose is mediated by the GLUT (glucose transporter) family of membrane transport proteins, which are known to be deregulated in cancer []. Hexokinase 2 (HK-2) is the first rate-limiting enzyme in the glycolytic pathway and overexpression of HK-2 has wildly been observed in cancer cells, correlating with poor overall survival in cancer patients [,,]. Mutant EGFR (epidermal growth factor receptor 1) promotes metabolic remodelling in non-small-cell lung carcinoma (NSCLC) with increased aerobic glycolysis and PPP (pentose phosphate pathway), altered pyrimidine biosynthesis and upregulation of monounsaturated fatty acids [,,]. KRAS (Kirsten rat sarcoma viral oncogene homolog GTPase)-mutated NSCLC cells express higher levels of enzymes involved in glycolysis, such as pyruvate kinase isozyme M2 (PKM2) and lactate dehydrogenase A (LDHA) compared with nonmalignant cells, indicating alterations in glucose metabolism and PPP (glicose-6-fosfato dehydrogenase (G6PD), transketolase (TKT) and 6-phosphogluconate dehydrogenase (6PGD)) []. Pyruvate is decarboxylated into acetyl-CoA to be further transported into mitochondria to enter the TCA cycle []. ALK (anaplastic lymphoma kinase) rearrangements were associated with upregulated glucose metabolism in highly metastatic phenotypes of adenocarcinoma []. The expression and activity of PC (pyruvate carboxylase), the enzyme responsible for the conversion of pyruvate into oxaloacetate, was found to be elevated in NSCLC tumours [,]. Glycolysis and glucose oxidation via PDH (pyruvate dehydrogenase) and the TCA cycle were enhanced in NSCLC comparing to adjacent benign lung []. Cancer cells also show higher levels of monocarboxylate transporters (MCT), which are responsible for lactate export and helps both in maintaining intracellular pH and in continuing glycolysis []. Hif-1 (hypoxia inducible factor 1) regulates the transcription of glycolytic enzymes such as, HK-2, LDH-A and PKM2, which upregulate glycolysis [,]. The expression of ATP citrate lyase (ACLY), a key enzyme in fatty acid synthesis was upregulated in NSCLC, being associated with poor prognosis []. Glutathione cysteine ligase (GCLC), which converts glutamate to Glutathione (GSH), is also highly expressed in several cancers, including lung cancer, and high mRNA expression of GCLC-promoted cisplatin resistance in lung adenocarcinoma cell lines []. G6P: glucose 6-phosphate; 3PG: 3-phosphoglyceric acid; PEP: phosphoenolpyruvate; R5P: ribose 5-phosphate; MCT: monocarboxylate transporters; OAA: oxaloacetate; α-KG: alpha ketoglutarate.
Paper: Metabolic Remodelling: An Accomplice for New Therapeutic Strategies to Fight Lung Cancer. Cindy Mendes, et al. Antioxidants (Basel). 2019 Dec;8(12):603. PMC6943435, F1
Pathway figure: Metabolic remodelling in lung cancer
